Reaction: Thiobenzamide + Oxygen + NADPH + H+ <=> Thiobenzamide S-oxide + NADP+ + H2O
KEGG reaction R07836

[Equation]
Thiobenzamide + Oxygen + NADPH + H+ <=> Thiobenzamide S-oxide + NADP+ + H2O

[Compounds]
  H2O (C00001, H2O)
  NADPH (C00005, C21H30N7O17P3)
  NADP+ (C00006, C21H29N7O17P3)
  Oxygen (C00007, O2)
  H+ (C00080, H)
  Thiobenzamide (C16281, C7H7NS)
  Thiobenzamide S-oxide (C16283, C7H7NOS)

[Substrate-product pairs]
  NADPH / NADP+ (RC00001)
  Thiobenzamide / Thiobenzamide S-oxide (RC02100)

[Pathways]
  Aminobenzoate degradation (map00627)
  Microbial metabolism in diverse environments (map01120)

[Enzymes]
  (EC 1.14.13.-)

[Orthologs]
  monooxygenase (ethA, K10215)

[Comment]
  monooxygenase: EthA
